Pathway figure: Downstream effects of Ras glutathionylation in response to endogenous H2O2 production
Paper: Molecular Mechanisms and Clinical Implications of Reversible Protein S-Glutathionylation. John J. Mieyal, et al. Antioxid Redox Signal. 2008 Nov;10(11):1941-1988. PMC2774718, F4

Caption: Downstream effects of Ras glutathionylation in response to endogenous H2O2 production. Two independent modes of Ras activation by glutathionylation are depicted here. On the left is shown how Ras-dependent and -independent pathways contribute to angiotensin II-induced hypertrophy in vascular smooth muscle cells (Adachi et al., 2004), namely (1) coupling of angiotensin II receptor activation to production of ROS by NADPH oxidase, followed by Ras glutathionylation and activation of Akt and p38, and (2) ROS-independent transactivation of EGFR and activation of the ERK signaling pathway. The right-hand scheme depicts a mechanism by which Ras-SSG mediates the hypertrophic response of cardiomyocytes to mechanical strain. Strain-stimulated cardiac myocytes exhibit ROS-dependent Ras glutathionylation, which activates the ERK pathway and results in increased protein synthesis. The basis for activation of Akt and p38 (left) vs. ERK (right) pathways by the same signaling intermediate (i.e., Ras-SSG) is not yet understood.
